Compound: 2,4-Dihydroxypteridine
KEGG compound C03212
Also called: Lumazine; Pteridine-2,4-dione; 2,4(3H,8H)-Pteridinedione

[Properties]
- Formula: C6H4N4O2
- Exact mass: 164.0334
- Mol weight: 164.12

[Reactions]
- Pterin + H2O <=> 2,4-Dihydroxypteridine + Ammonia (R02815, EC 3.5.4.11)

[Cross-references]
- CAS: 487-21-8
- PubChem: 6086
- PDB-CCD: LUZ[PDBj]
- NIKKAJI: J6.019D
